Proposed model of TLR5-TLR4 interaction during environmental lung injury
TLR5 participates in the TLR4 receptor complex and promotes MyD88-dependent signaling in environmental lung injury. Salik Hussain, et al. eLife. 2020;9:e50458. PMC7032926, F9

The current model of canonical TLR4 activation rather applies to the TLR5 deficient status (left panel). In the presence of TLR5 (right panel), TLR5 participates in the TLR4 signaling complex, and promotes signaling downstream of the MyD88 pathway.

Candidate Homo sapiens genes, from OCR of the figure and alias matching: TLR4, TLR5, MYD88
